# Yellow AB
KEGG compound C19552
Also called: 1-(2-Phenyldiazenyl)-2-naphthalenamine

## Properties
* Formula: C16H13N3
* Exact mass: 247.1109
* Mol weight: 247.2945

## Cross-references
* CAS: 85-84-7
* PubChem: 124490224
* ChEBI: 82554
